Rho kinase inhibitor IV
Type: synthetic organic

Targets:
- aurora kinase A [AURKA] (inhibitor, inhibition; pIC50 5.6; human; PMID 16213195)
- Rho associated coiled-coil containing protein kinase 2 [ROCK2] (inhibitor, inhibition; pIC50 7.9; human; PMID 16213195)